Pathway figure: Graphene induced activation of macrophage signaling pathway (Zhou et al
Paper: Nanomaterials and Their Negative Effects on Human Health. Vijaya Ravinayagam, et al. Applications of Nanomaterials in Human Health. 2020 Jun 21 :249-273. PMC7305518, F5
Automatic matches of the figure's words to Homo sapiens gene names (unchecked): MYD88, TRAF6, IRAK4, IRAK1

Caption: Graphene induced activation of macrophage signaling pathway (Zhou et al. )
